Reaction: ATP + H2O + L-Glutamine + XMP <-> L-Glutamate + Diphosphate + AMP + GMP (SABIO-RK)

Rattus norvegicus: GMP synthase (glutamine-hydrolysing) (EC 6.3.5.2).
  H2O + L-Glutamine + XMP + ATP => L-Glutamate + GMP + Diphosphate + AMP; rate law Michaelis-Menten; pH 7.8, 37 °C; concentration(ATP) 0.002 M, concentration(Mg2+) 0.01 M, concentration(L-Glutamine) 0.002 M, Vmax 3.667e-06 katal g^-1, Km(XMP) 4.6e-06 M, concentration(XMP) 1.25e-06 to 1e-05 M
  ATP + XMP + H2O + L-Glutamine => L-Glutamate + Diphosphate + AMP + GMP; rate law Michaelis-Menten; pH 7.8, 37 °C; concentration(Mg2+) 0.01 M, Km(ATP) 0.00012 M, Vmax 3.667e-06 katal g^-1, concentration(ATP) 0.00125 to 0.01 M, concentration(XMP) 0.00025 M, concentration(L-Glutamine) 0.002 M
  ATP + XMP + H2O + L-Glutamine => Diphosphate + L-Glutamate + AMP + GMP; rate law Michaelis-Menten; pH 7.8, 37 °C; Km(L-Glutamine) 0.0003 M, concentration(Mg2+) 0.01 M, Vmax 3.667e-06 katal g^-1, concentration(ATP) 0.002 M, concentration(XMP) 0.00025 M, concentration(L-Glutamine) 5e-05 to 0.01 M
Rattus norvegicus: GMP synthase (glutamine-hydrolysing) (EC 6.3.5.2), Gmps (Q4V7C6). Source: Guanosine-5`-phosphate synthetase and guanosine-5`-phosphate kinase in rat hepatomas and kidney tumors (PMID 6260205).
  H2O + L-Glutamine + XMP + ATP => GMP + Diphosphate + AMP + L-Glutamate; tissue liver; rate law Michaelis-Menten; pH 7.6, 37 °C; Km(ATP) 0.00011 ± 7e-05 M, concentration(XMP) 0.00013 M, concentration(ATP) 0 to 0.0018 M, Vmax 8.444e-09 ± 3.333e-10 mol s^-1 g^-1, concentration(L-Glutamine) 0.0018 M
  XMP + ATP + H2O + L-Glutamine => AMP + Diphosphate + GMP + L-Glutamate; tissue liver; rate law Michaelis-Menten; pH 7.6, 37 °C; concentration(ATP) 0.0018 M, Vmax 8.444e-09 ± 3.333e-10 mol s^-1 g^-1, concentration(L-Glutamine) 0 to 0.0018 M, concentration(XMP) 0.00013 M, Km(L-Glutamine) 0.00021 ± 6e-05 M
  XMP + H2O + L-Glutamine + ATP => L-Glutamate + AMP + Diphosphate + GMP; tissue liver; rate law Michaelis-Menten; pH 7.6, 37 °C; Vmax 8.444e-09 ± 3.333e-10 mol s^-1 g^-1, concentration(ATP) 0.0018 M, Km(XMP) 4.4e-06 ± 1.2e-06 M, concentration(XMP) 0 to 0.00013 M, concentration(L-Glutamine) 0.0018 M